RHEA:27294: glucose-6-phosphate dehydrogenase (coenzyme-F420)

Enzyme classification: EC 1.1.98.2, glucose-6-phosphate dehydrogenase (coenzyme-F420)
Equation: oxidized coenzyme F420-(gamma-L-Glu)(n) + D-glucose 6-phosphate + H(+) = 6-phospho-D-glucono-1,5-lactone + reduced coenzyme F420-(gamma-L-Glu)(n)
Left side:
- oxidized coenzyme F420-(gamma-L-Glu)(n): POLYMER:12939; formula C19H19N3O12P(C5H6NO3)n, charge (-3)(-1)n; polymer of CHEBI:133980
- D-glucose 6-phosphate [D-glucopyranose 6-phosphate(2−)]: CHEBI:61548; formula C6H11O9P, charge -2; SMILES O=P([O-])([O-])OC[C@H]1OC(O)[C@H](O)[C@@H](O)[C@@H]1O
- H(+) [hydron]: CHEBI:15378; formula H, charge 1; SMILES [H+]
Right side:
- 6-phospho-D-glucono-1,5-lactone [6-O-phosphonato-D-glucono-1,5-lactone(2−)]: CHEBI:57955; formula C6H9O9P, charge -2; SMILES O=C1O[C@H](COP(=O)([O-])[O-])[C@@H](O)[C@H](O)[C@H]1O
- reduced coenzyme F420-(gamma-L-Glu)(n): POLYMER:14378; formula C19H22N3O12P(C5H6NO3)n, charge (-2)(-1)n; polymer of CHEBI:139511
Status: approved, chemically balanced.
Gene Ontology function: GO:0052749 glucose-6-phosphate dehydrogenase (coenzyme F420) activity
Cross-references: KEGG R09550; MetaCyc RXN-11283

Enzymes curated in Swiss-Prot (23 proteins, 22 organisms):
- Mycobacterium tuberculosis (strain ATCC 25618 / H37Rv): fgd1, F420-dependent glucose-6-phosphate dehydrogenase (P9WNE1; experimental; PMID:18434308)
- Mycolicibacterium smegmatis (strain ATCC 700084 / mc(2)155) (Mycobacterium smegmatis): fgd, F420-dependent glucose-6-phosphate dehydrogenase (A0QQJ4; experimental; PMID:8631674, PMID:9555906)
- Amycolatopsis mediterranei (strain U-32): fgd, F420-dependent glucose-6-phosphate dehydrogenase (D8I5S8; by sequence model)
- Beutenbergia cavernae (strain ATCC BAA-8 / DSM 12333 / CCUG 43141 / JCM 11478 / NBRC 16432 / NCIMB 13614 / HKI 0122): fgd, F420-dependent glucose-6-phosphate dehydrogenase (C5C430; by sequence model)
- Gordonia bronchialis (strain ATCC 25592 / DSM 43247 / BCRC 13721 / JCM 3198 / KCTC 3076 / NBRC 16047 / NCTC 10667) (Rhodococcus bronchialis): fgd, F420-dependent glucose-6-phosphate dehydrogenase (D0L658; by sequence model)
- Intrasporangium calvum (strain ATCC 23552 / DSM 43043 / JCM 3097 / NBRC 12989 / NCIMB 10167 / NRRL B-3866 / 7 KIP): fgd, F420-dependent glucose-6-phosphate dehydrogenase (E6SFR5; by sequence model)
- Kineococcus radiotolerans (strain ATCC BAA-149 / DSM 14245 / SRS30216): fgd, F420-dependent glucose-6-phosphate dehydrogenase (A6WD69; by sequence model)
- Kribbella flavida (strain DSM 17836 / JCM 10339 / NBRC 14399): fgd, F420-dependent glucose-6-phosphate dehydrogenase (D2PT98; by sequence model)
- Microbacterium testaceum (strain StLB037): fgd, F420-dependent glucose-6-phosphate dehydrogenase (E8NCH3; by sequence model)
- Mycobacterium avium (strain 104): fgd, F420-dependent glucose-6-phosphate dehydrogenase (A0QLV0; by sequence model)
- Mycobacterium leprae (strain Br4923): fgd, F420-dependent glucose-6-phosphate dehydrogenase (B8ZU74; by sequence model)
- Mycobacterium tuberculosis (strain CDC 1551 / Oshkosh): fgd1, F420-dependent glucose-6-phosphate dehydrogenase (P9WNE0; by sequence model)
- Mycobacteroides abscessus (strain ATCC 19977 / DSM 44196 / CCUG 20993 / CIP 104536 / JCM 13569 / NCTC 13031 / TMC 1543 / L948) (Mycobacterium abscessus): fgd, F420-dependent glucose-6-phosphate dehydrogenase (B1MIT2; by sequence model)
- Mycolicibacterium fortuitum (Mycobacterium fortuitum): fgd, F420-dependent glucose-6-phosphate dehydrogenase (Q9XC11; by sequence model)
- Mycolicibacterium gilvum (strain PYR-GCK) (Mycobacterium gilvum (strain PYR-GCK)): fgd, F420-dependent glucose-6-phosphate dehydrogenase (A4T163; by sequence model)
- Nakamurella multipartita (strain ATCC 700099 / DSM 44233 / CIP 104796 / JCM 9543 / NBRC 105858 / Y-104) (Microsphaera multipartita): fgd, F420-dependent glucose-6-phosphate dehydrogenase (C8XBB4; by sequence model)
- Nocardia farcinica (strain IFM 10152): fgd, F420-dependent glucose-6-phosphate dehydrogenase (Q5YNN4; by sequence model)
- Rhodococcus equi (strain 103S) (Prescottella equi): fgd, F420-dependent glucose-6-phosphate dehydrogenase (E4W8Y2; by sequence model)
- Rhodococcus erythropolis (strain PR4 / NBRC 100887): fgd, F420-dependent glucose-6-phosphate dehydrogenase (C0ZUD4; by sequence model)
- Rhodococcus jostii (strain RHA1): fgd2, F420-dependent glucose-6-phosphate dehydrogenase 2 (Q0RV73; by sequence model); fgd1, F420-dependent glucose-6-phosphate dehydrogenase 1 (Q0RVH7; by sequence model)
- Segniliparus rotundus (strain ATCC BAA-972 / CDC 1076 / CIP 108378 / DSM 44985 / JCM 13578): fgd, F420-dependent glucose-6-phosphate dehydrogenase (D6ZA79; by sequence model)
- Tsukamurella paurometabola (strain ATCC 8368 / DSM 20162 / CCUG 35730 / CIP 100753 / JCM 10117 / KCTC 9821 / NBRC 16120 / NCIMB 702349 / NCTC 13040) (Corynebacterium paurometabolum): fgd, F420-dependent glucose-6-phosphate dehydrogenase (D5UYN8; by sequence model)

Literature: PMID:8997717, PMID:17376702, PMID:8631674
